MNXR153013: Aerobactin reductase

Reaction: 2 Aerobactin + FMNH2 = 2 aerobactin + FMN + 2 Fe(2+)
Not balanced or not checked.

The same reaction in each source database:
- BiGG ARBTNR2 (Aerobactin reductase): 2 Aerobactin minus Fe3 + 2 Fe2+ mitochondria + FMN C17H19N4O9P + 2 H+ = 2 Aerobactin + Reduced FMN
